Signed pathway graph from Reactome. Organism: Homo sapiens.

H2O activates or gives rise to (+) NH3; deoxyinosine
deoxyadenosine activates or gives rise to (+) NH3; deoxyinosine
phosphate activates or gives rise to (+) Purine-6-ol; 2-Deoxy-D-ribose 1-phosphate
ADA activates or gives rise to (+) deoxyinosine
deoxyinosine activates or gives rise to (+) Purine-6-ol; 2-Deoxy-D-ribose 1-phosphate
PNPase homotrimer activates or gives rise to (+) 2-Deoxy-D-ribose 1-phosphate

Genes (1): ADA

Pathway: Hypoxanthine formation